Organism: Brucella melitensis biotype 1 (strain ATCC 23456 / CCUG 17765 / NCTC 10094 / 16M)

Sub-pathway: (S)-malate from fumarate
Step 1 of 1: Fumarate hydratase class II, gene fumC (BMEII1051), UniProt Q8YB50, EC 4.2.1.2
  (S)-malate = fumarate + H2O [RHEA:12460]
  Location: Cytoplasm
  Evidence for the pathway: by sequence model

Sub-pathway: succinate from succinyl-CoA (ligase route)
Step 1 of 1: Succinate--CoA ligase [ADP-forming] subunit beta, gene sucC (BMEI0138), UniProt P66867, EC 6.2.1.5
  succinyl-CoA + ADP + phosphate => succinate + ATP + CoA [RHEA:17661]
  succinyl-CoA + GDP + phosphate => GTP + succinate + CoA [RHEA:22120]
  Cofactors: Mg(2+)
  Function: Succinyl-CoA synthetase functions in the citric acid cycle (TCA), coupling the hydrolysis of succinyl-CoA to the synthesis of either ATP or GTP and thus represents the only step of substrate-level phosphorylation in the TCA. The beta subunit provides nucleotide specificity of the enzyme and binds the substrate succinate, while the binding sites for coenzyme A and phosphate are found in the alpha subunit.
  Evidence for the pathway: by sequence model

Pathway: tricarboxylic acid cycle (carbohydrate metabolism) in Brucella melitensis biotype 1 (strain ATCC 23456 / CCUG 17765 / NCTC 10094 / 16M).
